Reaction class: C6a-C8y:O6a+*-*+C8y:C8y+O6a-C8y+O5x; C7a-C8y:O6a+*-*+C8y:C8y+O7a-C8y+O2x
KEGG reaction class RC00656 (atom-type changes at the reaction centre, the different atoms and the matched atoms)

Substrate-product pairs
Quercetin / 2-Protocatechoylphloroglucinolcarboxylate

Reactions
Quercetin + Oxygen <=> 2-Protocatechoylphloroglucinolcarboxylate + CO (R02156)
